Functional interaction network and molecular classes of the 20 genes with high RNAi efficacy from
Analysis of Cross-Association between mRNA Expression and RNAi Efficacy for Predictive Target Discovery in Colon Cancers. Euna Jeong, et al. Cancers (Basel). 2020 Nov;12(11):3091. PMC7690798, F2

Functional interaction network and molecular classes of the 20 genes with high RNAi efficacy from . Red and purple gene names indicate genes involved in ‘EIF2 signaling’ and the ‘Protein Ubiquitination Pathway’, respectively. The network and molecular classes were derived using the Ingenuity Pathway Analysis (IPA) tool.

Automatic matches of the figure's words to Homo sapiens gene names (unchecked): RPL37, EIF3B, EIF3E, RPL7, RPL14, SNRPD1, LARP1, POLR2L, RPL5, ERBB2, RAN, RPS15A, EEF2, CTNNB1, SNRNP200, TERT, SF3B2, TP53, BUB3, EGFR, USP39, PSMB3, RBX1, HSPD1, TBC1D3B, SARS1, LONP1, HSPE1
